Regulon: Glycine regulon
Species: Streptococcus suis 05ZYH33
Database: RegPrecise 3
Biological process: Glycine metabolism
Effector: Glycine
Regulator family: RF00504
Regulog: Glycine - Streptococcaceae
Regulator type: RNA regulatory element
Size: 1 genes in 1 operons
Method: comparative genomics reconstruction; positions are relative to the first gene's start codon

Regulated operons:
- glyP. Element: GACGGAACTCTGGAG... at -210 (score 61.2). Genes: glyP (SSU05_0249): Sodium/glycine symporter GlyP.
